Inhibition, FoxA2
Key event 471, AOP-Wiki

Level of organisation: Molecular
Cell type: eukaryotic cell
Component: process signaling (GO:0023052), object hepatocyte nuclear factor 3-beta (PR:000007603), action decreased
Upstream events: Activation, PXR/SXR
Downstream events: Down Regulation, HMGCS2; Down Regulation, CPT1A

Part of:
- NR1I2 (Pregnane X Receptor, PXR)  activation leading to hepatic steatosis (AOP 60, as key event)